MNXR205673: reaction in the MetaNetX namespace

Reaction: Dolichyl beta-D-glucosyl phosphate, human uterine homolog (MNXM1103973) + (GlcNAc)2 (Man)9 (PP-Dol)1 (MNXM1563763) = Dolichol phosphate, human uterine homolog (MNXM1107956) + (3R,5S)-fluvastatin (MNXM1368308)
Not balanced or not checked.
Compounds:
- Dolichyl beta-D-glucosyl phosphate, human uterine homolog (MNXM1103973; biggM:dolglcp_U), C31H55O9P, charge 0, SMILES CC(C)=CCC/C(C)=C/CC/C(C)=C/CC/C(C)=C\CCC(C)CCOP(=O)(O)O[C@@H]1O[C@H](CO)[C@@H](O)[C@H](O)[C@H]1O
- (GlcNAc)2 (Man)9 (PP-Dol)1 (MNXM1563763; vmhM:M01867), C25H39N5O29P5*3, charge 0, SMILES [*][C@@H]1O[C@H](COP(=O)(O)O[C@H]2[C@@H](O)[C@H]([*])O[C@@H]2COP(=O)(O)O[C@H]2[C@@H](O)[C@H]([*])O[C@@H]2COP(=O)(O)OP(=O)(O)OP(=O)(O)OC[C@H]2O[C@@H](N3C=NC4=C3N=C(N)NC4=O)[C@H](O)[C@@H]2O)[C@@H](O)[C@H]1O
- Dolichol phosphate, human uterine homolog (MNXM1107956; biggM:dolp_U), C25H43O4P, charge -2, SMILES CC(C)=CCC/C(C)=C/CC/C(C)=C/CC/C(C)=C\CCC(C)CCOP(=O)([O-])[O-]
- (3R,5S)-fluvastatin (MNXM1368308; chebi:38565), C24H26FNO4, charge 0, SMILES CC(C)N1C2=C(C=CC=C2)C(C2=CC=C(F)C=C2)=C1/C=C/[C@@H](O)C[C@@H](O)CC(=O)O

The same reaction in each source database:
- VMH HMR_7279: Dolichyl beta-D-glucosyl phosphate, human liver homolog + (GlcNAc)2 (Man)9 (PP-Dol)1 => dolichyl phosphate(2-) + alpha-D-Glucosyl-(alpha-D-mannosyl)8-beta-D-mannosyl-diacetylchitobiosyldiphosphodolichol, human liver homolog
